Serine/threonine-protein kinase MARK2 (gene MARK2, UniProt Q7KZI7, HMDBP01501, locus 11q13); also called ELKL motif kinase 1, EMK-1, MAP/microtubule affinity-regulating kinase 2, PAR1 homolog

Organism: Homo sapiens
EC: 2.7.11.1, 2.7.11.26
Location: Cell membrane; Peripheral membrane protein
General function: Involved in protein serine/threonine kinase activity
Specific function: Role in epithelial morphogenesis. Modulates the developmental decision to build a columnar versus a hepatic epithelial cell apparently by promoting a switch from a direct to a transcytotic mode of apical protein delivery. Essential for the asymmetric development of membrane domains of polarized epithelial cells. One or more isoforms may play a role in graft rejection
Domains: Pkinase (PF00069), KA1 (PF02149)

Associated metabolites:
Magnesium; Adenosine triphosphate; ADP

Gene Ontology:
Function: adenyl nucleotide binding; protein kinase activity; protein serine/threonine kinase activity; atp binding; adenyl ribonucleotide binding; purine nucleoside binding; nucleoside binding; kinase activity; transferase activity, transferring phosphorus-containing groups; transferase activity; binding; catalytic activity
Process: phosphorus metabolic process; phosphate metabolic process; phosphorylation; protein amino acid phosphorylation; cellular metabolic process; metabolic process

References:
PMID 15489334, PMID 18669648, PMID 19690332, PMID 18691976, PMID 19369195, PMID 15302935, PMID 17081983, PMID 18088087, PMID 19413330, PMID 16964243, PMID 18220336, PMID 16554811, PMID 17192257, PMID 11433294, PMID 14976552, PMID 8274451, PMID 9730619, PMID 15158914, PMID 15365179, PMID 15324659